Candidate Homo sapiens genes, from OCR of the figure and alias matching: ACAT1, HMGCS1, HMGCR, MVK, PMVK, MVD, FDPS, FDFT1, SQLE, LSS, DHCR24, LBR, RORA, NSDHL, EBP, DHCR7, VDR, PGR, AR, ESR1

Caption: The mevalonate pathway, NHRs and immunity. The mevalonate pathway is divided into pre-sterol and sterol stages (red segmented line). Compound structures and names without immune functions are in black and enzymes of the cholesterol pathway are named in (red). The pre-sterol intermediates are mainly produced in peroxisomes. Peroxisomes transform Acetyl-CoA into farnesyl-diphosphate (light blue) which is also a precursor for Heme A and O, Ubiquinone, dolichol, protein prenylation and sterol biosynthesis. The sterol-stage occurs in the endoplasmic reticulum. It starts when squalene or its derivatives, which are linear precursors are cyclicized by the enzyme LSS giving origin to sterol lipids which are molecules with 4 structural rings (A,B,C,D) shown here in the molecule lanosterol. For sake of simplicity only the Bloch pathway is shown in its totality. Substrates have similar structures for each pathway but the shunt pathway has a epoxy group in the side-chain (blue arrow) while the enzyme DHCR24 removes the Δ24 double bond of any CBI (blue arrow in lanosterol) to produce the intermediates of the Kandutsch-Russell pathway. The preferred substrate of DHCR24 is 7,24-cholestadien-3β-ol (red segmented arrow).The removal of methyl groups at C4 from T-MAS requires two cycles of processing by the enzymes SC4MOL, NSDHL and HSD17B7. Shown is only the first cycle, the second is represented by a circle (4aC to 3one to 3ol). The CBIs from lanosterol to 4α-methyl-zymosterol are also called methylsterols or C4-methylated sterols. Non-canonical CBIs are produced when one intermediate in the pathway is processed “out of order” like lanosterol (green arrow) producing 4α-derivatives of Lanosterol. The CBIs that were identified as NHR ligands with immune functions are named in (olive green) and NHR name is in (blue); for NHR names see . Many CBIs bind RORγ/γt but the immune function of these compounds has not been demonstrated. For a complete list of sterols that bind RORγ/γt and promote reporter activity in ligand-free systems see [].
Paper: Nuclear hormone receptors put immunity on sterols. Fabio R. Santori. Eur J Immunol. ;45(10):2730-2741. PMC4651655, F1
Pathway figure: Mevalonate pathway, NHRs and immunity
